IL36G
Organism: Homo sapiens
Protein name: Interleukin-36 gamma

Receptors in cell-cell communication lists:
IL1RL2 (Interleukin-1 receptor-like 2): listed by CellTalkDB, ConnectomeDB2025, Guide to Pharmacology (via LIANA), LRdb, NicheNet v1, NicheNet v2, OmniPath ligrecextra; predicted; stimulation; PMID 25673295, 11466363, 14734551, 29180446
IL1RAP (Interleukin-1 receptor accessory protein): listed by ConnectomeDB2025, Guide to Pharmacology (via LIANA), NicheNet v1, NicheNet v2, OmniPath ligrecextra; predicted; stimulation; PMID 14734551
IL1RAP+IL1RL2: listed by CellChatDB (via LIANA), CellPhoneDB (via LIANA), ICELLNET (via LIANA), LIANA consensus, OmniPath ligrecextra; PMID 24332029, 25673295, 20959797
IL1RL2+IL1RAP: listed by CellChatDB v2, CellPhoneDB v5, ICELLNET v2; IL1 signalling; secreted signaling; KEGG: hsa04060; Signaling by Interleukin; ligand-receptor; Cytokine: IL1 family; PMID 20959797, 24332029, 25673295
IL36RN (Interleukin-36 receptor antagonist protein): listed by CellTalkDB, LRdb, OmniPath ligrecextra; PMID 25673295
IFNAR1 (Interferon alpha/beta receptor 1): listed by LIANA consensus, NicheNet v2
IFNAR2 (Interferon alpha/beta receptor 2): listed by LIANA consensus, NicheNet v2